SBML model, repository sybila/biodivine-boolean-models: Er stress (part 1 of 2)

Organism: Homo sapiens


Species
- EIF2-P:GDP_complex: symbol path_0_csa33; levels 0-1
- TRAF2:ERN1_complex: symbol path_0_csa6; levels 0-1
- SIGMAR1:ITPR3_complex: symbol path_1_csa14; levels 0-1
- EIF2:GDP:Met-tRNA_complex: symbol path_0_csa7; levels 0-1
- BAX:ERN1_complex: symbol path_0_csa20; levels 0-1; fixed
- ITPR3:HSPA9:VDAC1_complex: symbol path_1_csa2; levels 0-1; fixed
- CASP8:FADD:MAP1LC3A:SQSTM1:ATG5_complex: symbol path_0_csa26; levels 0-1
- ERN1:Unfolded_space_protein_complex: symbol path_0_csa2; levels 0-1
- EIF2S3:GDP_complex: symbol path_0_csa31; levels 0-1; fixed
- SIGMAR1:HSPA5_complex: symbol path_1_csa13; levels 0-1
- VAPB:RMDN3_complex: symbol path_1_csa5; levels 0-1
- EIF2B_complex: symbol path_0_csa34; levels 0-1; fixed
- Ternary_space_Complex_complex: symbol path_0_csa8; levels 0-1
- PACS2-ADAM17_space_interaction_complex: symbol path_1_csa18; levels 0-1
- BAK1:ERN1_complex: symbol path_0_csa19; levels 0-1; fixed
- FIS1:BCAP31_complex: symbol path_1_csa1; levels 0-1
- MFN2:MFN2_complex: symbol path_1_csa17; levels 0-1
- GCN2:ATP_complex: symbol path_0_csa35; levels 0-1; fixed
- ERN1:BBC3_complex: symbol path_0_csa51; levels 0-1
- CASP8:CASP8-ubq:FADD_complex: symbol path_0_csa25; levels 0-1; fixed
- EIF2:GDP_complex: symbol path_0_csa30; levels 0-1
- MFN1:MFN2_complex: symbol path_1_csa4; levels 0-1
- MCU:MICU1:MICU2:SMDT1_complex: symbol path_1_csa16; levels 0-1
- ERN1:BCL2L11_complex: symbol path_0_csa50; levels 0-1
- ATF6:HSPA5_complex: symbol path_0_csa1; levels 0-1; fixed
- CAPN1:Ca2+_complex: symbol path_0_csa56; levels 0-1
- EIF2AK3:EIF2AK3_complex: symbol path_0_csa21; levels 0-1
- Mitochondrial_space_calcium_space_uniporter_space_complex_complex: symbol path_1_csa6; levels 0-1
- ACE2:Spike_complex: symbol csa29; levels 0-1
- HSPA5-Spike interaction_complex: symbol csa30; levels 0-1
- ACE2-SARS-CoV interaction_complex: symbol csa31; levels 0-1; UniProt P59594 S
- PPP1R15A_rna: symbol path_0_sa108; levels 0-1; hgnc PPP1R15A
- release_space_of_space_ER_space_Ca2+_phenotype: symbol path_0_sa132; levels 0-1; GO:0032471
- ATF6_Golgi: symbol path_0_sa57; levels 0-1; hgnc ATF6
- DDIT3_phosphorylated_Cytoplasm: symbol path_0_sa630; levels 0-1; hgnc DDIT3
- BAK1: symbol path_0_sa459; levels 0-1; fixed; hgnc BAK1
- CASP9: symbol path_0_sa598; levels 0-1; fixed; hgnc CSAP9
- TRAF2_Cytoplasm: symbol path_0_sa204; levels 0-1; fixed; hgnc TRAF2
- Ca2+space_ER_space_depletion_phenotype: symbol path_1_sa60; levels 0-1; fixed; GO:0032471
- endoplasmic_space_reticulum_space_organization_phenotype: symbol path_1_sa109; levels 0-1; GO:0007029
- FIS1: symbol path_1_sa158; levels 0-1; fixed; hgnc 21689
- HSPA5_Endoplasmic_Reticulum: symbol path_0_sa4; levels 0-1; hgnc 5238
- TRAF2_Cytoplasm: symbol path_0_sa119; levels 0-1; fixed; hgnc TRAF2
- ITPR_Endoplasmic_Reticulum: symbol path_0_sa583; levels 0-1; hgnc ITPR1; hgnc ITPR3; hgnc ITPR2
- SQSTM1_space_: symbol path_0_sa238; levels 0-1; fixed; hgnc SQSTM1
- GTP_simple_molecule_Cytoplasm: symbol path_0_sa95; levels 0-1; CHEBI:57600
- DDIT3_phosphorylated_Cytoplasm: symbol path_0_sa46; levels 0-1; hgnc DDIT3
- ITPR3: symbol path_1_sa88; levels 0-1; fixed; hgnc 6182
- HSPA5_Endoplasmic_Reticulum: symbol path_1_sa87; levels 0-1; hgnc 5238
- SIGMAR1_Endoplasmic_Reticulum: symbol path_1_sa82; levels 0-1; fixed; hgnc 8157
- HSPA5_rna: symbol path_1_sa149; levels 0-1; hgnc HSPA5
- UPR_phenotype: symbol path_0_sa36; levels 0-1; GO:0006986
- MFN2_gene: symbol path_1_sa122; levels 0-1; fixed; hgnc MFN2
- Ca2+space_mitochondrial_space_concentration_phenotype: symbol path_1_sa150; levels 0-1; GO:0051561
- mitochondrial_space_fission_phenotype: symbol path_1_sa169; levels 0-1; GO:0000266
- TRAF2_Cytoplasm: symbol path_0_sa118; levels 0-1; hgnc TRAF2
- ER_space_Stress_phenotype: symbol path_0_sa58; levels 0-1; GO:0034976
- ATF6_Endoplasmic_Reticulum: symbol path_0_sa3; levels 0-1; hgnc ATF6
- DNAJC3_Cytoplasm: symbol path_0_sa624; levels 0-1; fixed; hgnc DNAJC3
- DDIT3_rna: symbol path_0_sa71; levels 0-1; hgnc DDIT3
- ATF4_rna: symbol path_0_sa106; levels 0-1; hgnc ATF4
- BCL2L11_Cytoplasm: symbol path_0_sa433; levels 0-1; hgnc BCL2L11
- TRIB3_rna: symbol path_0_sa485; levels 0-1; hgnc TRIB3
- BCL2L1: symbol path_0_sa153; levels 0-1; fixed; hgnc BCL2L1
- Ca2+_ion_mitochondrion_outer_space_membrane: symbol path_1_sa55; levels 0-1; CHEBI:29108
- ERO1A_Endoplasmic_Reticulum: symbol path_0_sa625; levels 0-1; fixed; hgnc ERO1A
- BCL2L11_Endoplasmic_Reticulum: symbol path_0_sa475; levels 0-1; fixed; hgnc BCL2L11
- EIF2S1: symbol path_0_sa90; levels 0-1; hgnc EIF2S1
- BAX_Endoplasmic_Reticulum: symbol path_0_sa458; levels 0-1; fixed; hgnc BAX
- GTP_simple_molecule_Cytoplasm: symbol path_0_sa102; levels 0-1; fixed; CHEBI:57600
- ERO1A_gene: symbol path_0_sa122; levels 0-1; fixed; hgnc ERO1A
- PPP2CA: symbol path_0_sa603; levels 0-1; fixed; hgnc PPP2CA
- EIF2S2: symbol path_0_sa88; levels 0-1; fixed; hgnc EIF2S2
- cleaved~CASP9: symbol path_0_sa599; levels 0-1; hgnc CASP9
- ERO1A_Endoplasmic_Reticulum: symbol path_0_sa212; levels 0-1; hgnc ERO1A
- autophagy_phenotype: symbol path_1_sa152; levels 0-1; GO:0006914
- MCU: symbol path_1_sa34; levels 0-1; fixed; hgnc 23526
- PPP1R15A: symbol path_0_sa107; levels 0-1; hgnc PPP1R15A
- mitochondria_space_fragmentation_phenotype: symbol path_1_sa154; levels 0-1; GO:0043653
- mitochondrial_space_outer_space_membrane_space_depolarization_phenotype: symbol path_1_sa159; levels 0-1; GO:0051882
- CAPN1: symbol path_0_sa602; levels 0-1; fixed; hgnc CAPN1
- SIGMAR1_MAM (mito-associated ER membrane): symbol path_1_sa86; levels 0-1; hgnc 8157
- Unfolded_space_protein_Endoplasmic_Reticulum: symbol path_0_sa203; levels 0-1; fixed
- DDIT3_gene: symbol path_0_sa70; levels 0-1; fixed; hgnc DDIT3
- XBP1_rna: symbol path_0_sa206; levels 0-1; hgnc XBP1
- XBP1_gene: symbol path_0_sa28; levels 0-1; fixed; hgnc XBP1
- accumulation_space_of_space_misfolded_space_protein_space_in_space_ER_phenotype: symbol path_0_sa336; levels 0-1; GO:0006986
- BCL2_rna: symbol path_0_sa54; levels 0-1; hgnc BCL2
- hyperoxidation_phenotype: symbol path_0_sa211; levels 0-1; GO:0018158
- MAP3K4: symbol path_0_sa144; levels 0-1; fixed; hgnc MAP3K4
- ERN1_Endoplasmic_Reticulum: symbol path_0_sa1; levels 0-1; fixed; hgnc ERN1
- VAPB: symbol path_1_sa147; levels 0-1; fixed; hgnc 12649
- protein_space_ubiquitination_space_and_space_destruction_phenotype: symbol path_0_sa16; levels 0-1; GO:0006511
- CDK5_Cytoplasm: symbol path_0_sa147; levels 0-1; fixed; hgnc CDK5
- MAPK14_phosphorylated_Cytoplasm: symbol path_0_sa43; levels 0-1; hgnc MAPK14
- ERO1A_Cytoplasm: symbol path_0_sa121; levels 0-1; hgnc ERO1A
- Cell_space_survival_phenotype: symbol path_0_sa135; levels 0-1; GO:0043066
- unfolded_space_protein_space_response_space_(UPR)_phenotype: symbol path_1_sa120; levels 0-1; GO:0030968
- EIF2AK2_Cytoplasm: symbol path_0_sa210; levels 0-1; hgnc EIF2AK2
- EIF2AK2_Cytoplasm: symbol path_0_sa287; levels 0-1; fixed; hgnc EIF2AK2
- Ca2+_ion_mitochondrion_inner_space_membrane: symbol path_1_sa64; levels 0-1; CHEBI:29108
- ATG5: symbol path_0_sa241; levels 0-1; fixed; hgnc ATG5
- MBTPS1: symbol path_0_sa60; levels 0-1; fixed; hgnc MBTPS1
- EIF2AK3: symbol path_0_sa2; levels 0-1; fixed; hgnc EIF2AK3
- BAX_phosphorylated: symbol path_0_sa127; levels 0-1; hgnc BAX
- retrograde_space_transport_space_from_space_ER_space_to_space_cytosol_phenotype: symbol path_0_sa15; levels 0-1; GO:0030970
- SMDT1: symbol path_1_sa35; levels 0-1; fixed; hgnc 25055
- DNAJC3_gene: symbol path_0_sa516; levels 0-1; fixed; hgnc DNAJC3
- TRIB3_gene: symbol path_0_sa484; levels 0-1; fixed; hgnc TRIB3
- Unfolded_space_protein_Endoplasmic_Reticulum: symbol path_0_sa618; levels 0-1; fixed
- MAPK8_phosphorylated: symbol path_0_sa41; levels 0-1; hgnc MAPK8
- XBP1_Cytoplasm: symbol path_0_sa626; levels 0-1; fixed; hgnc XBP1
- MCU2: symbol path_1_sa33; levels 0-1; fixed; hgnc 31830
- Met-tRNA_rna: symbol path_0_sa293; levels 0-1; fixed; hgnc 34779
- Translation_space_initiation_phenotype: symbol path_0_sa96; levels 0-1; GO:0006412
- BID_phosphorylated: symbol path_0_sa436; levels 0-1; hgnc BID
- ATF6_Golgi: symbol path_0_sa64; levels 0-1; hgnc ATF6
- TRIB3_Cytoplasm: symbol path_0_sa486; levels 0-1; hgnc TRIB3
- BBC3: symbol path_0_sa476; levels 0-1; fixed; hgnc BBC3
- MAPK14_phosphorylated_Cytoplasm: symbol path_0_sa620; levels 0-1; fixed; hgnc MAPK14
- CDK5_Cytoplasm: symbol path_0_sa146; levels 0-1; hgnc CDK5
- BCL2_gene: symbol path_0_sa55; levels 0-1; fixed; hgnc BCL2
- BAX_Cytoplasm: symbol path_0_sa126; levels 0-1; fixed; hgnc BAX
- DNAJC3_Cytoplasm: symbol path_0_sa515; levels 0-1; hgnc DNAJC3
- cleaved~CASP4: symbol path_0_sa595; levels 0-1; hgnc CASP4
- MAP3K5: symbol path_0_sa38; levels 0-1; fixed; hgnc MAP3K5
- MAPK14: symbol path_0_sa42; levels 0-1; fixed; hgnc MAPK14
- ER_space_stress_phenotype: symbol path_1_sa69; levels 0-1; GO:0034976
- CASP4: symbol path_0_sa594; levels 0-1; fixed; hgnc CASP4
- HYOU1: symbol path_0_sa606; levels 0-1; hgnc HYOU1
- ERN1_Endoplasmic_Reticulum: symbol path_0_sa617; levels 0-1; fixed; hgnc ERN1
- MFN2_mitochondrion_outer_space_membrane: symbol path_1_sa153; levels 0-1; fixed; hgnc 16877
- cleaved~CASP3: symbol path_0_sa597; levels 0-1; hgnc CASP3
- EIF2S1_phosphorylated: symbol path_0_sa87; levels 0-1; hgnc EIF2S1
- ATF4_gene: symbol path_0_sa105; levels 0-1; fixed; hgnc ATF4
- BID: symbol path_0_sa435; levels 0-1; fixed; hgnc BID
- MAP1LC3A: symbol path_0_sa239; levels 0-1; fixed; hgnc MAP1LC3A
- mitochondrion-endoplasmic_space_reticulum_space_membrane_space_tethering_space__phenotype: symbol path_1_sa97; levels 0-1; GO:1990456
- Ca2+_ion_Endoplasmic_Reticulum: symbol path_0_sa163; levels 0-1; fixed; CHEBI:29108
- AP-1_phosphorylated_phosphorylated: symbol path_0_sa261; levels 0-1; hgnc JUNB; hgnc FOSL1; hgnc FOSL2; hgnc JUND; hgnc JUN; hgnc FOSB; hgnc FOS
- MBTPS2: symbol path_0_sa61; levels 0-1; fixed; hgnc MBTPS2
- Persistant_space_ER_space_Stress_phenotype_Cytoplasm: symbol path_0_sa633; levels 0-1; fixed; GO:0034976
- GDP_simple_molecule_Cytoplasm: symbol path_0_sa100; levels 0-1; CHEBI:65180
- PACS2_Endoplasmic_Reticulum: symbol path_1_sa3; levels 0-1; fixed; hgnc 23794
- Ca2+_ion_Cytoplasm: symbol path_0_sa164; levels 0-1; CHEBI:29108
- p20: symbol path_1_sa166; levels 0-1; hgnc BCAP31
- BCL2: symbol path_0_sa152; levels 0-1; fixed; hgnc BCL2
- HYOU1_gene: symbol path_0_sa605; levels 0-1; fixed; hgnc HYOU1
- ATF4: symbol path_0_sa104; levels 0-1; hgnc ATF4
- MAP3K5_phosphorylated: symbol path_0_sa39; levels 0-1; hgnc MAP3K5
- Apoptosis_phenotype_Endoplasmic_Reticulum: symbol path_1_sa110; levels 0-1; GO:0006915
- MFN1: symbol path_1_sa99; levels 0-1; fixed; hgnc 1826
- CASP3: symbol path_0_sa596; levels 0-1; fixed; hgnc CASP3
- DNAJC3_rna: symbol path_0_sa517; levels 0-1; hgnc DNAJC3
- DDIT3_Cytoplasm: symbol path_0_sa629; levels 0-1; fixed; hgnc DDIT3
- ATF6_Golgi: symbol path_0_sa62; levels 0-1; hgnc ATF6
- MFN2_Endoplasmic_Reticulum: symbol path_1_sa98; levels 0-1; hgnc 16877
- ADAM17_Cytoplasm: symbol path_1_sa171; levels 0-1; hgnc HGNC:195
- ERAD_phenotype: symbol path_0_sa37; levels 0-1; GO:0036503
- MFN2_rna: symbol path_1_sa148; levels 0-1; hgnc MFN2
- RMDN3: symbol path_1_sa146; levels 0-1; fixed; hgnc 25550
- AP-1: symbol path_0_sa260; levels 0-1; fixed; hgnc JUNB; hgnc FOSL1; hgnc FOSL2; hgnc JUND; hgnc JUN; hgnc FOSB; hgnc FOS
- PPP1R15A_gene: symbol path_0_sa109; levels 0-1; fixed; hgnc PPP1R15A
- presence_space_of_space_dsRNA_phenotype: symbol path_0_sa288; levels 0-1; fixed; GO:0071359
- Apoptosis_phenotype_Cytoplasm: symbol path_0_sa44; levels 0-1; GO:0006921
- ITPR_Endoplasmic_Reticulum: symbol path_0_sa582; levels 0-1; fixed; hgnc ITPR1; hgnc ITPR3; hgnc ITPR2
- mitochondrial_space_calcium_space_ion_space_transmembrane_space_transport_phenotype: symbol path_1_sa31; levels 0-1; GO:0006851
- ADAM17_early_space_endosome: symbol path_1_sa174; levels 0-1; fixed; hgnc 195
- ACE2,_space_soluble: symbol path_1_sa180; levels 0-1; hgnc ACE2
- Persistant_space_ER_space_Stress_phenotype_Endoplasmic_Reticulum: symbol path_0_sa231; levels 0-1; GO:0034976
- GDP_simple_molecule_Cytoplasm: symbol path_0_sa103; levels 0-1; fixed; CHEBI:65180
- HSPA5_gene: symbol path_1_sa125; levels 0-1; fixed; hgnc HSPA5
- DDIT3_Cytoplasm: symbol path_0_sa69; levels 0-1; hgnc DDIT3
- TMBIM6: symbol path_0_sa487; levels 0-1; fixed; hgnc TMBIM6
- PACS2_early_space_endosome: symbol path_1_sa175; levels 0-1; fixed; hgnc 23794
- XBP1_Cytoplasm: symbol path_0_sa627; levels 0-1; fixed; hgnc XBP1
- TRIM13: symbol path_0_sa254; levels 0-1; fixed; hgnc TRIM13
- BCAP31: symbol path_1_sa156; levels 0-1; fixed; hgnc 16695
- Unfolded_space_protein_Endoplasmic_Reticulum: symbol path_0_sa5; levels 0-1; fixed
- MAPK8: symbol path_0_sa40; levels 0-1; fixed; hgnc MAPK8
- high_space_Ca2+space_cytosolic_space_concentration_phenotype: symbol path_0_sa259; levels 0-1; GO:1902656
- XBP1_Cytoplasm: symbol path_0_sa26; levels 0-1; hgnc XBP1
- ATF6_Nucleus: symbol path_0_sa65; levels 0-1; hgnc ATF6
- endoplasmic_space_reticulum_space_calcium_space_ion_space_homeostasis_phenotype: symbol path_1_sa143; levels 0-1; GO:0032469
- MAP3K4_phosphorylated: symbol path_0_sa145; levels 0-1; hgnc MAP3K4
- Ca2+_ion_Endoplasmic_Reticulum: symbol path_1_sa54; levels 0-1; fixed; CHEBI:29108
- Ca2+space_cytosolic_space_concentration_phenotype: symbol path_1_sa151; levels 0-1; GO:0007204
- HYOU1_rna: symbol path_0_sa604; levels 0-1; hgnc HYOU1
- BCL2L11_phosphorylated: symbol path_0_sa434; levels 0-1; hgnc BCL2L11
- EIF2AK1: symbol path_0_sa290; levels 0-1; fixed; hgnc EIF2AK1
- Ca2+_ion_mitochondrion_outer_space_membrane: symbol path_1_sa63; levels 0-1; fixed; CHEBI:29108
- MCU1: symbol path_1_sa32; levels 0-1; fixed; hgnc 1530
- ACE2: symbol path_1_sa145; levels 0-1; fixed; hgnc HGNC:13557
- RYR1: symbol path_0_sa494; levels 0-1; fixed; hgnc RYR1
- ERO1A_rna: symbol path_0_sa123; levels 0-1; hgnc ERO1A
- TRIB3_Cytoplasm: symbol sa257; levels 0-1; fixed; hgnc TRIB3
- S_default_compartment: symbol sa258; levels 0-1; fixed; UniProt P59594 S; UniProt P0DTC2 S; UniProt W6A028
- HSPA5_default_compartment: symbol sa262; levels 0-1; fixed; hgnc HGNC:5238
- ACE2,_space_membrane-bound: symbol path_1_sa178; levels 0-1; hgnc ACE2
- pulmonary fibrosis_phenotype: symbol sa266; levels 0-1
- viral entry into host cell_phenotype: symbol sa271; levels 0-1; GO:0046718
- S_default_compartment: symbol sa275; levels 0-1; fixed; UniProt P59594 S; UniProt P0DTC2 S; UniProt W6A028
- ACE2_rna: symbol sa278; levels 0-1
- SARS-CoV infection_phenotype: symbol sa279; levels 0-1; fixed
- viral RNA genome replication_phenotype: symbol sa280; levels 0-1; GO:0039694

Logical rules
- EIF2-P:GDP_complex: level 1 if path_0_sa87 = 1 and path_0_sa88 = 1 and path_0_csa31 = 1; otherwise 0
   inputs: EIF2S1_phosphorylated (activates), EIF2S2 (activates), EIF2S3:GDP_complex (activates)
   PMID 23850759, PMID 12667446, PMID 12601012
- TRAF2:ERN1_complex: level 1 if (path_0_csa19 = 1 or path_0_csa20 = 1 or path_0_sa458 = 1 or path_0_sa459 = 1) and path_0_csa2 = 1 and path_0_sa204 = 1 and path_0_sa152 = 0 and path_0_sa153 = 0 and path_0_sa231 = 0; otherwise 0
   inputs: ERN1:Unfolded_space_protein_complex (activates), TRAF2_Cytoplasm (path_0_sa204) (activates), BAK1:ERN1_complex (activates), BAX:ERN1_complex (activates), BCL2 (inhibits), BCL2L1 (inhibits), Persistant_space_ER_space_Stress_phenotype_Endoplasmic_Reticulum (inhibits), BAX_Endoplasmic_Reticulum (activates), BAK1 (activates)
   PMID 30773986, PMID 23850759, PMID 26587781, PMID 23430059
- SIGMAR1:ITPR3_complex: level 1 if (path_1_sa69 = 1 or path_1_sa60 = 1) and path_1_sa86 = 1 and path_1_sa88 = 1; otherwise 0
   inputs: SIGMAR1_MAM (mito-associated ER membrane) (activates), ITPR3 (activates), ER_space_stress_phenotype (activates), Ca2+space_ER_space_depletion_phenotype (activates)
   PMID 30590907, PMID 17981125
   Under continuous ER Ca2+ depletion, Sig-1R was triggered to dissociate from BiP to bind IP3R3 (=ITPR3) and redistribute from MAM to the entire ER network (PMID:17981125). When ER is under stress or when ER Ca2+ is depleted, SigR1 switches its interacting partner from BiP (=HSPA5=GRP78) to IP3R (=ITPR3). This process protects IP3R from degradation, resulting in restoration of Ca2+ transfer from the ER to mitochondria.(PMID:30590907)
- EIF2:GDP:Met-tRNA_complex: level 1 if path_0_sa293 = 1 and path_0_csa30 = 1 or path_0_csa8 = 1 and path_0_sa103 = 1; otherwise 0
   inputs: Met-tRNA_rna (activates), EIF2:GDP_complex (activates), Ternary_space_Complex_complex (activates), GDP_simple_molecule_Cytoplasm (path_0_sa103) (activates)
   PMID 23850759, PMID 12667446, PMID 23850759
- CASP8:FADD:MAP1LC3A:SQSTM1:ATG5_complex: level 1 if (path_0_sa254 = 1 or path_0_sa231 = 1) and path_0_csa25 = 1 and path_0_sa238 = 1 and path_0_sa239 = 1 and path_0_sa241 = 1; otherwise 0
   inputs: CASP8:CASP8-ubq:FADD_complex (activates), SQSTM1_space_ (activates), MAP1LC3A (activates), ATG5 (activates), TRIM13 (activates), Persistant_space_ER_space_Stress_phenotype_Endoplasmic_Reticulum (activates)
   PMID 17991856
- ERN1:Unfolded_space_protein_complex: level 1 if path_0_sa1 = 1 and path_0_sa203 = 1; otherwise 0
   inputs: ERN1_Endoplasmic_Reticulum (path_0_sa1) (activates), Unfolded_space_protein_Endoplasmic_Reticulum (path_0_sa203) (activates)
   PMID 30773986, PMID 23850759, PMID 26587781, PMID 23430059
- SIGMAR1:HSPA5_complex: level 1 if path_1_sa87 = 1 and path_1_sa82 = 1; otherwise 0
   inputs: HSPA5_Endoplasmic_Reticulum (path_1_sa87) (activates), SIGMAR1_Endoplasmic_Reticulum (activates)
   PMID 25704011, PMID 30590907, PMID 17981125
   IP were performed in wild-type CHO cells. Endogenous Sig-1Rs co-immunoprecipitated BiP (=HSPA5=GRP78), and conversely BiP co-immunoprecipitated endogenous Sig-1Rs. Importantly, efficient coIP of these endogenous proteins requires using lysates from MAM in which both Sig-1Rs and BiP are enriched. No other ER chaperones, including GRP94, calnexin, calreticulin, PDI, ERp57, and cyclophilin B could be detected in immunoprecipitants of endogenous Sig-1Rs, indicating a highly specific interaction between Sig-1Rs and BiP (PMID:17981125).The C-terminus of the sigma-1 receptor possesses a molecular cha
- VAPB:RMDN3_complex: level 1 if path_1_sa147 = 1 and path_1_sa146 = 1; otherwise 0
   inputs: VAPB (activates), RMDN3 (activates)
   PMID 28132811
   The integral ER protein vesicle-associated membrane protein-associated protein B (VAPB) was shown to bind to the outer mitochondrial membrane protein, protein tyrosine phosphatase interacting protein 51 (PTPIP51=RMDN3) (PMID: 28132811).
- Ternary_space_Complex_complex: level 1 if path_0_csa7 = 1 and path_0_sa102 = 1 and path_0_csa34 = 1; otherwise 0
   inputs: EIF2:GDP:Met-tRNA_complex (activates), GTP_simple_molecule_Cytoplasm (path_0_sa102) (activates), EIF2B_complex (activates)
   PMID 23850759
- PACS2-ADAM17_space_interaction_complex: level 1 if path_1_sa175 = 1 and path_1_sa174 = 1; otherwise 0
   inputs: PACS2_early_space_endosome (activates), ADAM17_early_space_endosome (activates)
   PMID 26108729
   PACS-2 co-localizes with ADAM17 on early endosomes (PMID:26108729).
- FIS1:BCAP31_complex: level 1 if path_1_sa156 = 1 and path_1_sa158 = 1; otherwise 0
   inputs: BCAP31 (activates), FIS1 (activates)
   PMID 21183955
   Fis1 and Bap31 interact. The Fis1-Bap31 complex (ARCosome) that spans the mitochondria-ER interface serves as a platform to activate the initiator procaspase-8, and thereby bridges two critical organelles for apoptosis signalling (PMID:21183955)
- MFN2:MFN2_complex: level 1 if path_1_sa98 = 1 and path_1_sa153 = 1; otherwise 0
   inputs: MFN2_Endoplasmic_Reticulum (activates), MFN2_mitochondrion_outer_space_membrane (activates)
   PMID 29491369, PMID 19052620
   MFN2 regulates shape of the ER and tethers it to mitochondria, by engaging in homo- and hetero-complexes comprising MFN2 at the ER and MFN2 or MFN1 on mitochondria. Ablation or silencing of mitofusin 2 in mouse embryonic fibroblasts and HeLa cells disrupts ER morphology and loosens ER–mitochondria interactions, thereby reducing the efficiency of mitochondrial Ca2+ uptake in response to stimuli that generate inositol-1,4,5-trisphosphate(PMID:19052620). MFN2, a dynamin-related GTPase identified at the ER surface, contributes to ER and mitochondria tethering either by homologous interaction betwe
- ERN1:BBC3_complex: level 1 if path_0_sa617 = 1 and path_0_sa476 = 1 and path_0_sa633 = 0; otherwise 0
   inputs: ERN1_Endoplasmic_Reticulum (path_0_sa617) (activates), BBC3 (activates), Persistant_space_ER_space_Stress_phenotype_Cytoplasm (inhibits)
   PMID 17991856, PMID 23430059
- EIF2:GDP_complex: level 1 if path_0_sa88 = 1 and path_0_csa31 = 1 and path_0_sa90 = 1; otherwise 0
   inputs: EIF2S2 (activates), EIF2S3:GDP_complex (activates), EIF2S1 (activates)
   PMID 23850759, PMID 12667446, PMID 12601012
- MFN1:MFN2_complex: level 1 if path_1_sa98 = 1 and path_1_sa99 = 1; otherwise 0
   inputs: MFN2_Endoplasmic_Reticulum (activates), MFN1 (activates)
   PMID 19052620, PMID 29491369, PMID 30590907
   MFN2, a dynamin-related GTPase identified at the ER surface, contributes to ER and mitochondria tethering either by homologous interaction between ER-associated MFN2 and mitochondrial MFN2 or by heterologous interaction with mitofusin 1 (MFN1), a homolog protein only located at the outer mitochondrial membrane.(PMID:29491369)
- MCU:MICU1:MICU2:SMDT1_complex: level 1 if path_1_sa34 = 1 and path_1_sa35 = 1 or path_1_sa33 = 1 and path_1_sa32 = 1; otherwise 0
   inputs: MCU (activates), SMDT1 (activates), MCU2 (activates), MCU1 (activates)
   PMID 24231807, PMID 24231807
- ERN1:BCL2L11_complex: level 1 if path_0_sa617 = 1 and path_0_sa475 = 1 and path_0_sa633 = 0; otherwise 0
   inputs: ERN1_Endoplasmic_Reticulum (path_0_sa617) (activates), BCL2L11_Endoplasmic_Reticulum (activates), Persistant_space_ER_space_Stress_phenotype_Cytoplasm (inhibits)
   PMID 23850759, PMID 26587781, PMID 23430059
- CAPN1:Ca2+_complex: level 1 if path_0_sa602 = 1 and path_0_sa164 = 1 and path_0_sa259 = 1; otherwise 0
   inputs: CAPN1 (activates), Ca2+_ion_Cytoplasm (activates), high_space_Ca2+space_cytosolic_space_concentration_phenotype (activates)
   PMID 19931333
- EIF2AK3:EIF2AK3_complex: level 1 if (path_0_sa5 = 1 or path_0_sa231 = 1) and path_0_sa2 = 1; otherwise 0
   inputs: EIF2AK3 (activates), Unfolded_space_protein_Endoplasmic_Reticulum (path_0_sa5) (activates), Persistant_space_ER_space_Stress_phenotype_Endoplasmic_Reticulum (activates)
   PMID 17991856
- Mitochondrial_space_calcium_space_uniporter_space_complex_complex: level 1 if path_1_csa16 = 1; otherwise 0
   inputs: MCU:MICU1:MICU2:SMDT1_complex (activates)
   PMID 24231807
   MICU1, MICU2, MCUb and EMRE were detected by protein immunoblotting after immunoprecipitation of MCU-FLAG from HEK-293T and HeLa cells.(PMID:24231807).
- ACE2:Spike_complex: level 1 if path_1_sa145 = 1 and sa258 = 1; otherwise 0
   inputs: ACE2 (activates), S_default_compartment (sa258) (activates)
   PMID 32075877, PMID 32225175
   The crystal structure of the receptor-binding domain (RBD) of the spike protein of SARS-CoV-2 in complex with ACE2 was determined (PMID:32225175). Biophysical and structural evidence are provided that the 2019-nCoV S protein binds angiotensin-converting enzyme 2 (ACE2) with higher affinity than does severe acute respiratory syndrome (SARS)-CoV S (PMID:32075877).
- HSPA5-Spike interaction_complex: level 1 if sa258 = 1 and sa262 = 1; otherwise 0
   inputs: S_default_compartment (sa258) (activates), HSPA5_default_compartment (activates)
   PMID 32340551, PMID 32169481
   More than one host-cell receptor is reported to be recognized by the viral spike protein, among them is the cell-surface Heat Shock Protein A5 (HSPA5), also termed GRP78 or BiP. Upon viral infection, HSPA5 is upregulated, then translocating to the cell membrane where it is subjected to be recognized by the SARS-CoV-2 spike (PMID: 32340551). The present in silico perspective suggests the existence of a COVID-19 spike protein-GRP78 binding site. The binding is more favorable between regions III (C391-C525) and IV (C480-C488) of the spike protein model and GRP78. Region IV is the main driving for
- ACE2-SARS-CoV interaction_complex: level 1 if path_1_sa178 = 1 and sa275 = 1 and path_1_sa180 = 0; otherwise 0
   inputs: ACE2,_space_membrane-bound (activates), S_default_compartment (sa275) (activates), ACE2,_space_soluble (inhibits)
   PMID 19411314, PMID 15983030
   ACE2 must be cell attached to function as a SARS-CoV receptor. Soluble ACE2 was enzymatically active and partially inhibited virus entry into target cells via sACE2 competition for S protein binding. The SARS CoV spike receptor-binding domain is bound to ACE2 (PMID:19411314). A soluble form of ACE2, lacking its cytosolic and transmembrane domains, has been shown to block binding of the SARS-CoV spike protein to its receptor (PMID: 15983030).
- PPP1R15A_rna: level 1 if (path_0_sa104 = 1 or path_0_sa69 = 1) and path_0_sa109 = 1; otherwise 0
   inputs: PPP1R15A_gene (activates), ATF4 (activates), DDIT3_Cytoplasm (path_0_sa69) (activates)
   PMID 23850759, PMID 26584763
- release_space_of_space_ER_space_Ca2+_phenotype: level 1 if path_0_sa127 = 1; otherwise 0
   inputs: BAX_phosphorylated (activates)
   PMID 23850759, PMID 23430059
- ATF6_Golgi (path_0_sa57): level 1 if path_0_sa3 = 1 and path_0_sa58 = 1 and path_0_sa15 = 0; otherwise 0
   inputs: ATF6_Endoplasmic_Reticulum (activates), ER_space_Stress_phenotype (activates), retrograde_space_transport_space_from_space_ER_space_to_space_cytosol_phenotype (inhibits)
   PMID 17991856, PMID 26587781, PMID 18360008
- DDIT3_phosphorylated_Cytoplasm (path_0_sa630): level 1 if path_0_sa629 = 1 and path_0_sa43 = 1; otherwise 0
   inputs: DDIT3_Cytoplasm (path_0_sa629) (activates), MAPK14_phosphorylated_Cytoplasm (path_0_sa43) (activates)
   PMID 26137585, PMID 23850759, PMID 23430059
- endoplasmic_space_reticulum_space_organization_phenotype: level 1 if path_1_sa98 = 1; otherwise 0
   inputs: MFN2_Endoplasmic_Reticulum (activates)
   PMID 19052620
   MFN2 regulates shape of the ER and tethers it to mitochondria, by engaging in homo- and hetero-complexes comprising MFN2 at the ER and MFN2 or MFN1 on mitochondria (PMID:19052620).
- HSPA5_Endoplasmic_Reticulum (path_0_sa4): level 1 if path_0_csa1 = 1 and path_0_sa618 = 1; otherwise 0
   inputs: ATF6:HSPA5_complex (activates), Unfolded_space_protein_Endoplasmic_Reticulum (path_0_sa618) (activates)
   PMID 23850759, PMID 17090218
- ITPR_Endoplasmic_Reticulum (path_0_sa583): level 1 if (path_0_sa487 = 1 or path_0_sa625 = 1) and path_0_sa582 = 1; otherwise 0
   inputs: ITPR_Endoplasmic_Reticulum (path_0_sa582) (activates), TMBIM6 (activates), ERO1A_Endoplasmic_Reticulum (path_0_sa625) (activates)
   PMID 23850759, PMID 23430059
- GTP_simple_molecule_Cytoplasm (path_0_sa95): level 1 if path_0_csa8 = 1 and path_0_sa103 = 1; otherwise 0
   inputs: Ternary_space_Complex_complex (activates), GDP_simple_molecule_Cytoplasm (path_0_sa103) (activates)
   PMID 23850759
- DDIT3_phosphorylated_Cytoplasm (path_0_sa46): level 1 if path_0_sa69 = 1 and path_0_sa620 = 1; otherwise 0
   inputs: DDIT3_Cytoplasm (path_0_sa69) (activates), MAPK14_phosphorylated_Cytoplasm (path_0_sa620) (activates)
   PMID 26137585, PMID 23850759, PMID 23430059
- HSPA5_Endoplasmic_Reticulum (path_1_sa87): level 1 if (path_1_sa69 = 1 or path_1_sa60 = 1) and path_1_csa13 = 1 or path_1_sa149 = 1 and path_1_sa69 = 1 and path_1_sa145 = 0; otherwise 0
   inputs: SIGMAR1:HSPA5_complex (activates), ER_space_stress_phenotype (activates), Ca2+space_ER_space_depletion_phenotype (activates), HSPA5_rna (activates), ACE2 (inhibits)
   PMID 30590907, PMID 25704011, PMID 17981125, PMID 31775868, PMID 22511781
   Under continuous ER Ca2+ depletion, Sig-1R was triggered to dissociate from BiP to bind IP3R3 (=ITPR3) and redistribute from MAM to the entire ER network (PMID:17981125). When ER is under stress or when ER Ca2+ is depleted, SigR1 switches its interacting partner from BiP (=HSPA5=GRP78) to IP3R (=ITPR3). This process protects IP3R from degradation, resulting in restoration of Ca2+ transfer from the ER to mitochondria.(PMID:30590907) The protein levels of GRP78 (=HSPA5), eIF2alpha, ATF4, and CHOP were all significantly up-regulated in the skeletal muscle of the ACE2 KO mice (PMID:31775868). Time